Action of natural product-based nanomaterials in the treatment of ALI
Advances in natural product-based nanoparticles for the treatment of acute lung injury. Yunfeng Zheng, et al. Mater Today Bio. 2025 Dec;35(NA). PMC12621474, F2

Mechanism of action of natural product-based nanomaterials in the treatment of ALI. (A) Improving lung tissue inflammation by downregulating inflammatory factors and inflammatory pathways, regulating the phenotype of lung macrophages toward M2 polarization, and repairing the alveolar barrier to improve ALI. (B) ALI is improved by regulating pyroptosis in lung tissue cells. (C) Improving ALI through targeted regulation of inflammatory tissues, vascular endothelial cells, macrophages, and neutrophils. (D) Improving ALI by downregulating HK2 to reprogram cellular glycolytic metabolism. Created at https://BioRender.com
